AGPAT2: innate immunity interactions
Curated in InnateDB. Organism: Homo sapiens.

PHF11 interacts with AGPAT2 (physical association). two hybrid array, PMID 21988832